Functional roles, each with the reactions it catalyses.

Dihydrolipoamide acyltransferase component of branched-chain alpha-keto acid dehydrogenase complex (EC 2.3.1.168)
  Dihydrolipoamide + Isobutyryl-CoA <=> CoA + S-(2-Methylpropionyl)-dihydrolipoamide (rxn01925)
  Dihydrolipoamide + 2-Methylbutyryl-CoA <=> CoA + H+ + S-(2-Methylbutanoyl)-dihydrolipoamide-E (rxn06335)
  Dihydrolipoamide + Isovaleryl-CoA <=> CoA + H+ + S-(3-Methylbutanoyl)-dihydrolipoamide-E (rxn06586)
Glycine dehydrogenase [decarboxylating] (glycine cleavage system P protein) (EC 1.4.4.2)
  Glycine + H+ + Lipoylprotein <=> CO2 + S-Aminomethyldihydrolipoylprotein (rxn06377)
  NAD + Dihydrolipolprotein <=> NADH + H+ + Lipoylprotein (rxn06493)
Glycine dehydrogenase [decarboxylating] (glycine cleavage system P2 protein) (EC 1.4.4.2)
  Glycine + H+ + Lipoylprotein <=> CO2 + S-Aminomethyldihydrolipoylprotein (rxn06377)
  NAD + Dihydrolipolprotein <=> NADH + H+ + Lipoylprotein (rxn06493)
Lipoate-protein ligase A
  ATP + H+ + Lipoate <=> PPi + Lipoyl-AMP (rxn07584)
Dihydrolipoamide succinyltransferase component (E2) of 2-oxoglutarate dehydrogenase complex (EC 2.3.1.61)
  Succinyl-CoA + Dihydrolipoamide <=> CoA + S-Succinyldihydrolipoamide (rxn01872)
  NAD + CoA + 2-Oxoglutarate <=> NADH + CO2 + Succinyl-CoA (rxn08094)
Dihydrolipoamide acetyltransferase component (E2) of acetoin dehydrogenase complex (EC 2.3.1.-)
  Acetyl-CoA + Dihydrolipoamide <=> CoA + S-Acetyldihydrolipoamide (rxn01871)
  NAD + CoA + ACTN <=> NADH + Acetyl-CoA + H+ + Acetaldehyde (rxn09953)
Dihydrolipoamide acetyltransferase component of pyruvate dehydrogenase complex (EC 2.3.1.12)
  Acetyl-CoA + Dihydrolipoamide <=> CoA + S-Acetyldihydrolipoamide (rxn01871)

Name of this SEED subsystem: Lipoic acid metabolism
Class: Cofactors, Vitamins, Prosthetic Groups, Pigments > Lipoic acid